# RuvB-like 2 (gene RUVBL2, UniProt Q9Y230, HMDBP07373, locus 19q13.3); also called 48 kDa TATA box-binding protein-interacting protein, 48 kDa TBP-interacting protein, 51 kDa erythrocyte cytosolic protein, ECP-51, INO80 complex subunit J, Repressing pontin 52, Reptin 52, TAP54-beta, TIP49b, TIP60-associated protein 54-beta

Organism: Homo sapiens
Type: enzyme
EC: 3.6.4.12
Location: Nucleus; Cytoplasm; Membrane; nucleoplasm; Nucleus matrix
General function: Involved in nucleotide binding
Specific function: Possesses single-stranded DNA-stimulated ATPase and ATP-dependent DNA helicase (5' to 3') activity; hexamerization is thought to be critical for ATP hydrolysis and adjacent subunits in the ring-like structure contribute to the ATPase activity. Component of the NuA4 histone acetyltransferase complex which is involved in transcriptional activation of select genes principally by acetylation of nucleosomal histones H4 and H2A. This modification may both alter nucleosome - DNA interactions and promote interaction of the modified histones with other proteins which positively regulate transcription. This complex may be required for the activation of transcriptional programs associated with oncogene and proto-oncogene mediated growth induction, tumor suppressor mediated growth arrest and replicative senescence, apoptosis, and DNA repair. The NuA4 complex ATPase and helicase activities seem to be, at least in part, contributed by the association of RUVBL1 and RUVBL2 with EP400. NuA4 may also play a direct role in DNA repair when recruited to sites of DNA damage. Proposed core component of the chromatin remodeling INO80 complex which is involved in transcriptional regulation, DNA replication and probably DNA repair. Plays an essential role in oncogenic transformation by MYC and also modulates transcriptional activation by the LEF1/TCF1-CTNNB1 complex. May also inhibit the transcriptional activity of ATF2.
Domains: TIP49 (PF06068)

## Pathways
Pterine Biosynthesis (SMP00005)

## Associated metabolites
Dihydroneopterin triphosphate; 7,8-Dihydroneopterin; Dihydroneopterin phosphate; Adenosine triphosphate; Water; ADP; Phosphate

## Gene Ontology
Biological process: DNA repair; regulation of transcription, DNA-dependent; transcription, DNA-dependent; protein folding; DNA recombination; histone H4 acetylation; cellular response to UV; regulation of growth; histone H2A acetylation
Cellular component: cytoplasm; membrane; nuclear matrix; MLL1 complex; ribonucleoprotein complex; Ino80 complex; NuA4 histone acetyltransferase complex
Function: binding; nucleotide binding; catalytic activity; hydrolase activity; nucleoside binding; purine nucleoside binding; adenyl nucleotide binding; adenyl ribonucleotide binding; atp binding; nucleic acid binding; dna binding; hydrolase activity, acting on acid anhydrides; hydrolase activity, acting on acid anhydrides, in phosphorus-containing anhydrides; pyrophosphatase activity; nucleoside-triphosphatase activity; damaged dna binding; helicase activity; dna helicase activity
Molecular function: ATP binding; identical protein binding; ATP-dependent DNA helicase activity; damaged DNA binding; unfolded protein binding
Process: metabolic process; macromolecule metabolic process; cellular macromolecule metabolic process; dna metabolic process; dna repair

## References
PMID 14702039, PMID 15489334, PMID 19413330, PMID 11230166, PMID 17525332, PMID 12963728, PMID 10966108, PMID 14966270, PMID 12665801, PMID 10810093, PMID 15960975, PMID 10524211, PMID 10428817, PMID 10998447, PMID 11080158, PMID 10882073, PMID 11713276, PMID 16230350, PMID 17967892, PMID 19299493